SAH_riboswitch regulon
Polaromonas naphthalenivorans CJ2, RegPrecise 3

Biological process: Methionine metabolism
Effector: S-adenosylhomocysteine
Regulator family: RF01057
Regulog: SAH_riboswitch - Comamonadaceae
Regulator type: RNA regulatory element
Size: 4 genes in 2 operons
Method: comparative genomics reconstruction; positions are relative to the first gene's start codon

Regulated operons:
- ahcY-COG1189-metF. Element: CTCCTGAGGAGCGTT... at -176 (score 50.2). Genes: ahcY (Pnap_0489): Adenosylhomocysteinase (EC 3.3.1.1); COG1189 (Pnap_0490): S-adenosyl-L-methionine-dependent ribosomal RNA methyltransferase; metF (Pnap_0491): 5,10-methylenetetrahydrofolate reductase (EC 1.5.1.20).
- metH. Element: AACTCAAGGAGCGTT... at -106 (score 50). Genes: metH (Pnap_0117): 5-methyltetrahydrofolate--homocysteine methyltransferase (EC 2.1.1.13).
